Ganglioside GM4(d20:1(4E))
==========================

SwissLipids class SLM:000758562.
Synonyms: N-acetyl-alpha-neuraminosyl-(2->3)-beta-D-galactosyl-(1<->1')-ceramide(d20:1(4E))(1-)
Parent class: Ganglioside GM4
Formula: C38H66N2O16R
SMILES: O([C@@H]1O[C@@H]([C@@H]([C@@H]([C@H]1O)O[C@]2(O[C@]([C@@H]([C@H](C2)O)NC(C)=O)([C@@H]([C@@H](CO)O)O)[H])C([O-])=O)O)CO)C[C@@H]([C@@H](/C=C/CCCCCCCCCCCCCCC)O)NC(=O)*
ChEBI: CHEBI:141692
Lipid structures in the class: 85